# D-xylose reductase [NAD(P)H]
EC 1.1.1.307
Class: Oxidoreductases > Acting on the CH-OH group of donors > With NAD+ or NADP+ as acceptor
Systematic name: xylitol:NAD(P)+ oxidoreductase
Also called: XylR; msXR; dsXR; dual specific xylose reductase; NAD(P)H-dependent xylose reductase; xylose reductase (ambiguous); D-xylose reductase (ambiguous)

## Reaction
- xylitol + NAD(P)+ = D-xylose + NAD(P)H + H+

## Reactions in KEGG
- Xylitol + NADP+ <=> D-Xylose + NADPH + H+ (R01431)
- Xylitol + NAD+ <=> D-Xylose + NADH + H+ (R09477)

## Substrates
- xylitol; NAD+; NADP+

## Products
- D-xylose; NADH; NADPH; H+

## Pathways
- Pentose and glucuronate interconversions (map00040)
- Metabolic pathways (map01100)

## Comment
- Xylose reductases catalyse the reduction of xylose to xylitol, the initial reaction in the fungal D-xylose degradation pathway. Most of the enzymes exhibit a strict requirement for NADPH [cf. EC 1.1.1.431, D-xylose reductase (NADPH)]. However, a few D-xylose reductases, such as those from Neurospora crassa [5], Yamadazyma tenuis [2,3], Scheffersomyces stipitis [1], and the thermophilic fungus Chaetomium thermophilum [4,7], have dual cosubstrate specificity, though they still prefer NADPH to NADH. Very rarely the enzyme prefers NADH [cf. EC 1.1.1.430, D-xylose reductase (NADH)].

## Orthologs
- D-xylose reductase (XYL1, XYRA, K17743): budding yeast GRE3

## History
- EC 1.1.1.307 created 2010, modified 2022

## References
- Verduyn C et al. Properties of the NAD(P)H-dependent xylose reductase from the xylose-fermenting yeast Pichia stipitis. Biochem J 226:669-77 (1985) PMID:3921014
- Neuhauser W et al. NAD(P)H-dependent aldose reductase from the xylose-assimilating yeast Candida tenuis. Isolation, characterization and biochemical properties of the enzyme. Biochem J 326 ( Pt 3):683-92 (1997) PMID:9307017
- Hacker B et al. Xylose utilisation: cloning and characterisation of the Xylose reductase from Candida tenuis. Biol Chem 380:1395-403 (1999) PMID:10661866
- Hakulinen N et al. Three-dimensional structures of thermophilic beta-1,4-xylanases from Chaetomium thermophilum and Nonomuraea flexuosa. Comparison of twelve xylanases in relation to their thermal stability. Eur J Biochem 270:1399-412 (2003) PMID:12653995
- Woodyer R et al. Heterologous expression, purification, and characterization of a highly active xylose reductase from Neurospora crassa. Appl Environ Microbiol 71:1642-7 (2005) PMID:15746370
- Fernandes S et al. Xylose reductase from the thermophilic fungus Talaromyces emersonii: cloning and  heterologous expression of the native gene (Texr) and a double mutant (TexrK271R  + N273D) with altered coenzyme specificity. J Biosci 34:881-90 (2009) PMID:20093741
- Quehenberger J et al. Kinetics and Predicted Structure of a Novel Xylose Reductase from Chaetomium thermophilum. Int J Mol Sci 20:E185 (2019) PMID:30621365
